Pathway figure: Wnt signaling pathway
Paper: Mathematical models for the Notch and Wnt signaling pathways and the crosstalk between them during somitogenesis. Hong-yan Wang, et al. Theor Biol Med Model. 2013;10:27-27. PMC3648501, F3

Caption: Schematic diagram of the Wnt signaling pathway. The diagram was created using CellDesigner. The light green rectangle represents protein; the bottle green parallelogram represents mRNA; the white rectangle that contains a light green rectangle represents a complex; ∅ represents the resultant of a degradation reaction or reactant of a combination reaction. The arrow represents the reaction.
